LONP1 (Homo sapiens): relations recorded in Comparative Toxicogenomics Database
Gene-to-gene relations here were derived automatically, often by joining two papers through a shared chemical. They need not mean that one gene acts on the other.

LONP1 changes the state of ALAS1; GLS [PMID 22493432].
LONP1 has its expression controlled by FGF2 [PMID 37664457]; HSPA9 [PMID 31369848].
LONP1 has its state changed by AQP7 [PMID 11972053, 32406909]; AQP9 [PMID 11972053, 19341753, 32406909]; AS3MT [PMID 28537708, 32406909]; CTSL [PMID 23968587, 32406909]; GSTO1 [PMID 16930657, 32406909]; PNP [PMID 12928150, 19248796, 32406909]; SLCO1B1 [PMID 16479312, 32406909].
LONP1 is affected by 2,2',4,4'-Tetrabromodiphenyl ether [PMID 31675489]; 2,4,6-tribromophenol [PMID 31675489]; 2,4-dibromophenyl 2,4,6-tribromophenyl ether [PMID 31675489]; 3,3',5,5'-tetrabromobisphenol A [PMID 31675489]; 4,4'-sulfonyldiphenol [PMID 34186270]; Aflatoxin B2 alpha [PMID 30157460]; Bardoxolone methyl [PMID 36587836]; Bisphenol B [PMID 34186270]; CCCP [PMID 28940366]; Delta(9)-tetrahydrocannabinol [PMID 18163980]; Resveratrol [PMID 23557933]; Tenofovir [PMID 27041070]; aristolochic acid A [PMID 33212167]; arsenite(3-) [PMID 32406909]; benzo[e]pyrene [PMID 30157460]; bisphenol A [PMID 25181051, 29275510, 30903817, 31675489, 34186270, 36315628 and 1 more]; bisphenol F [PMID 34186270]; brilliant green [PMID 21215310]; butan-1-ol [PMID 29432896]; cisplatin [PMID 27392435]; cobalt dichloride [PMID 19376846, 24386269, 24612858]; coumestrol [PMID 19167446]; cyclosporin A [PMID 20106945, 25562108, 27989131]; decabromodiphenyl ether [PMID 31675489]; dicrotophos [PMID 28302478].
LONP1 is affected by efavirenz [PMID 28940366]; ethanol [PMID 29432896]; ivermectin [PMID 28942281, 32959892]; menadione [PMID 20044591]; methapyrilene [PMID 30157460]; nitrogen dioxide [PMID 27448387]; ochratoxin A [PMID 31369848, 36587836]; paracetamol [PMID 25704631]; perfluorononanoic acid [PMID 32588087]; perfluorooctanoic acid [PMID 35123991]; rotenone [PMID 28940366]; sodium arsenite [PMID 34032870]; stavudine [PMID 27041070]; sunitinib [PMID 31533062]; temozolomide [PMID 31758290]; thapsigargin [PMID 22378314, 28940366, 28942281]; tunicamycin [PMID 22378314, 28942281, 29453283]; urethane [PMID 28818685]; ursolic acid [PMID 36587836]; valproic acid [PMID 23179753, 25979313, 29154799]; zidovudine [PMID 27041070].
LONP1 is in a complex with G3BP1.